Automatic matches of the figure's words to Homo sapiens gene names (unchecked): CD4, CD163, CD40

Caption: Mechanisms of tumor progression and tumor microenvironment‐mediated immune evasion in classic Hodgkin lymphoma (cHL). Left: Programmed cell death ligand 1 (PD‐L1) normally binds PD‐1 on T cells and regulates their activity. Centre: In cHL, PD‐L1 is also expressed by Hodgkin Reed‐Sternberg (HRS) cells. In these cells, PD‐L1 binds PD‐1 on CD4 + T cells and CD8 + T cells and suppresses T‐cell effector function. Regulatory T cells (Tregs) and the PD‐1: PD‐L1 pathway are both critical to terminating immune responses. Tregs lead to inhibition of the activity of conventional T cells. Right: Infiltration of the tumor microenvironment (TME) by myeloid‐derived suppressor cells (MDSC) and CD163 + M2 macrophages inhibit immune surveillance in cHL. Inflammatory and immune cells infiltrating the TME also express ligands (eg, CD30L and CD40L) that bind receptors on HRS cell membranes. In some cases, Epstein‐Barr virus infects the tumor clone, and the viral latent membrane protein 1 (LMP1) both augments HRS cell PD‐L1 expression and helps HRS cells resist apoptosis. In red, therapeutic agents targeting signals that allow HRS cells to evade immune surveillance and to resist apoptosis. Asterisks indicate U.S. Food and Drug Administration approved agents
Paper: Optimizing checkpoint inhibitors therapy for relapsed or progressive classic Hodgkin lymphoma by multiplex immunohistochemistry of the tumor microenvironment. Antonino Carbone, et al. Cancer Med. 2019 Jun;8(6):3012-3016. PMC6558469, F1
Pathway figure: Mechanisms of tumor progression and tumor microenvironment‐mediated immune evasion in classic Hodgkin lymphoma (cHL)
